SynGO synapse annotation of Ppp3r1
GO-CAM causal activity model. Organism: Mus musculus.
Rationale: A forebrain-specific knockout for calcineurin beta is created (CaNB is encoded by the gene PPP3R1, which is called CNB1 in this paper). This knockout has a strong reduction in LTD, as shown in figure 3. This process has been shown to be dependent on receptor endocytosis (Man et al 2000). In addition, pharmacological inhibition of calcineurin abolishes endocytosis of receptors (Beattie et al. 2004). 24/11/2017 Pim - Normally we would not allow annotation against the term 'postsynaptic neurotransmitter receptor endocytosis (GO:0098884)'. The reason is this may lead to very problematic/unintuitive gene-process annotations f.i. presynaptic proteins that affect LTP then also regulate postsynaptic NTR endocytosis. This is an exception to that guideline. There is functional data referenced (PMID:11100150, ticket #254) that shows that calcineurin is involved in NTR endocytosis, but this data does not distinguish between gene paralogs. Together with the data on LTP this makes the annotation against 'postsynaptic neurotransmitter receptor endocytosis (GO:0098884)' a straight-forward inference. This inference across mulitple papers is difficult to capture in a IC pattern. The authors themselves give two possible mechanisms that may underlie the LTP effect: "Two potential mechanisms by which calcineurin could trigger LTD have emerged from recent studies, both related to regulation of AMPA receptors. First, a recent study showed that LTD and dedepression are associated with the dephosphorylation and phosphorylation, respectively, of a PKA phosphorylation site on the GluR1 subunit of AMPA receptors ... A second possibility, not mutually exclusive with the first, is that calcineurin triggers LTD by stimulating AMPA receptor endocytosis (Beattie et al., 2000; Lin et al., 2000).". Experimental description: Hippocampal slices from 12- to 15-week-old male mice were prepared as described (Lee et al., 2000).

Annotated activities:
1. activity of Ppp3r1 [field potential recording, knockout: PMID 11733061]
   part of: regulation of postsynaptic neurotransmitter receptor internalization (occurs in glutamatergic synapse (part of hippocampal formation)) [PMID 11733061]
2. activity of Ppp3r1 [field potential recording, knockout: PMID 11733061]
   part of: regulation of postsynaptic neurotransmitter receptor internalization (occurs in Schaffer collateral - CA1 synapse) [PMID 11733061]

Gene products: Ppp3r1